EC 4.2.3.158: (-)-spiroviolene synthase (BRENDA)

Rabe, P.; Rinkel, J.; Dolja, E.; Schmitz, T.; Nubbemeyer, B.; Luu, T.H.; Dickschat, J.S. Mechanistic investigations of two bacterial diterpene cyclases: spiroviolene synthase and tsukubadiene synthase (2017), Angew. Chem. Int. Ed. Engl., 56, 2776-2779.
Organisms: Allokutzneria albata, Allokutzneria albata NRRL B-24461, Streptomyces ambofaciens, Streptomyces ambofaciens ATCC 23877, Streptomyces ochraceiscleroticus, Streptomyces ochraceiscleroticus NRRL ISP-5594, Streptomyces sclerotialus, Streptomyces sclerotialus NRRL ISP-5269, Streptomyces violens, Streptomyces violens NRRL ISP-5597
Protein: A0A1G9TH01 [Allokutzneria albata, Allokutzneria albata NRRL B-24461]; UniParc: UPI00069D7986 [Streptomyces ambofaciens, Streptomyces ambofaciens ATCC 23877]; UniParc: UPI0004C5E0B8 [Streptomyces ochraceiscleroticus, Streptomyces ochraceiscleroticus NRRL ISP-5594]; UniParc: UPI0004C53AD1 [Streptomyces sclerotialus, Streptomyces sclerotialus NRRL ISP-5269]; UniParc: UPI0004BE9F6E [Streptomyces violens, Streptomyces violens NRRL ISP-5597]
Natural substrates and products: geranylgeranyl diphosphate -> (-)-spiroviolene + diphosphate [Streptomyces violens, Streptomyces violens NRRL ISP-5597]
Substrates and products: geranylgeranyl diphosphate -> (-)-spiroviolene + diphosphate ((-)-spiroviolene i.e. (2R,3a'S,3b'R,5R,6a'R)-2,4',4',5,6a'-pentamethyl-2',3',3a',3b',4',5',6',6a'-octahydrospiro[cyclopentane-1,1'-cyclopenta[a]pentalene]) [Allokutzneria albata, Streptomyces ochraceiscleroticus, Streptomyces sclerotialus, Streptomyces ochraceiscleroticus NRRL ISP-5594, Allokutzneria albata NRRL B-24461, Streptomyces sclerotialus NRRL ISP-5269]; geranylgeranyl diphosphate -> (-)-spiroviolene + diphosphate ((-)-spiroviolene i.e. (2R,3a'S,3b'R,5R,6a'R)-2,4',4',5,6a'-pentamethyl-2',3',3a',3b',4',5',6',6a'-octahydrospiro[cyclopentane-1,1'-cyclopenta[a]pentalene]. For the geminal methyl groups C16 and C17 of geranylgeranyl diphosphate the enzyme shows a strictly controlled stereochemical course, as observed for most terpene cyclases. No activity with geranyl diphosphate and farnesyl diphosphate) [Streptomyces violens, Streptomyces violens NRRL ISP-5597]; geranylgeranyl diphosphate -> (-)-spiroviolene + diphosphate (()-spiroviolene i.e. (2R,3a'S,3b'R,5R,6a'R)-2,4',4',5,6a'-pentamethyl-2',3',3a',3b',4',5',6',6a'-octahydrospiro[cyclopentane-1,1'-cyclopenta[a]pentalene]) [Streptomyces ambofaciens, Streptomyces ambofaciens ATCC 23877]
Temperature optimum: 28 °C (assay at) [Streptomyces violens]
Cloning: cloned into the expression vector pYEExpress [Streptomyces violens]
Purification: recombinant protein [Streptomyces violens]
Names used: SvS [Streptomyces ambofaciens, Allokutzneria albata, Streptomyces violens, Streptomyces ochraceiscleroticus, Streptomyces sclerotialus]